Value of miRNAs in the prognosis of obese patients receiving bariatric surgery
The value of miRNAs in the prognosis of obese patients receiving bariatric surgery. Jiachen Liu, et al. Am J Transl Res. 2021;13(4):1905-1914. PMC8129370, F2

Bariatric surgery improves cardiovascular function via the miRNA-associated pathway. Weight loss surgery can prevent artery remodeling in three different ways and thereby improve cardiovascular function. First is downregulates miRNA-122 resulting in decreased levels of AMPK phosphorylation, which could lead to activate the AMPK signaling pathway of endothelial cells, result in an improvement of the endothelial function of patients; Next, directly reduces the LDL and total cholesterol content in plasma by downregulation of ADAM17 which could ameliorate atherosclerosis; Last is downregulates miR-21 resulting in the low expression of TGF-β, which could reduce the effect of the inhibition of VSMC apoptosis and the promotion of VSMC proliferation of miR-21.

Candidate Homo sapiens genes, from OCR of the figure and alias matching: PRKAA1, PRKAA2, PRKAB1, PRKAB2, PRKAG1, PRKAG2, PRKAG3, MIR122, ADAM17, MIR21, TGFB1, TGFB2, TGFB3
